MNXR132086: reaction in the MetaNetX namespace

Reaction: S-adenosyl-L-homocysteine (MNXM1102167) + 1-(3-Chloro-2,6-dihydroxy-4-methoxyphenyl)hexan-1-one (MNXM165450) = (S)-S-adenosyl-L-methionine (MNXM1363766) + (3-chloro-2,4,6-trihydroxyphenyl)hexan-1-one (MNXM165449)
Mass and charge balanced.
EC numbers: 2.1.1

The same reaction in each source database:
- SABIO-RK 13502: S-Adenosyl-L-methionine + 1-(3-Chloro-2,4,6-trihydroxyphenyl)hexan-1-one = S-Adenosyl-L-homocysteine + 1-(3-Chloro-2,6-dihydroxy-4-methoxyphenyl)hexan-1-one
